Organism: Mus musculus
Source: PhosphoSitePlus regulatory sites

Modified sites with a known effect (3):
- S208 phosphorylation: KRGWVPAsYLEPLDS | function: molecular association, regulation; phosphorylation | protein binding: CYBA (disrupted) | note: inhibits AKT phosphorylation | PMID 33910977
- S329 phosphorylation: QDTYRRNsVRFLQQR | domain NECFESHC | function: intracellular localization; enzymatic activity, induced | note: NADPH oxidase activation and superoxide production induced further aggravating liver I/R injury | PMID 30483268
- S346 phosphorylation: PGRPGPLsTDGTKDN | function: intracellular localization | note: recruits NADPH oxidase to membranes | PMID 31438970

Protein: Ncf1 (neutrophil cytosolic factor 1)
Protein type: EC 1.-.-.-; Oxidoreductase
UniProt: Q09014
